Myo-inositol degradation into acetyl-CoA in Bacillus thuringiensis (strain Al Hakam)

Class: Polyol metabolism

Sub-pathway: acetyl-CoA from myo-inositol
Step 2 of 7: Inosose dehydratase, gene iolE (BALH_2261), UniProt A0REB7, EC 4.2.1.44
  scyllo-inosose = 3D-3,5/4-trihydroxycyclohexane-1,2-dione + H2O [RHEA:14065]
  Cofactors: glutathione, Co(2+), Mn(2+)
  Function: Catalyzes the dehydration of inosose (2-keto-myo-inositol, 2KMI or 2,4,6/3,5-pentahydroxycyclohexanone) to 3D-(3,5/4)-trihydroxycyclohexane-1,2-dione (D-2,3-diketo-4-deoxy-epi-inositol).
  Evidence for the pathway: by sequence model
Step 3 of 7: 3D-(3,5/4)-trihydroxycyclohexane-1,2-dione hydrolase, gene iolD (BALH_2260), UniProt A0REB6, EC 3.7.1.22
  3D-3,5/4-trihydroxycyclohexane-1,2-dione + H2O = 5-deoxy-D-glucuronate + H(+) [RHEA:25836]
  Cofactors: Mg(2+), thiamine diphosphate
  Evidence for the pathway: by sequence model
Step 5 of 7: 5-dehydro-2-deoxygluconokinase, gene iolC (BALH_2258), UniProt A0REB4, EC 2.7.1.92
  5-dehydro-2-deoxy-D-gluconate + ATP = 6-phospho-5-dehydro-2-deoxy-D-gluconate + ADP + H(+) [RHEA:13497]
  Evidence for the pathway: by sequence model
Step 7 of 7: Malonate-semialdehyde dehydrogenase 1, gene iolA1 (BALH_2098), UniProt A0RDW1, EC 1.2.1.27
  3-oxopropanoate + NAD(+) + CoA + H2O => hydrogencarbonate + acetyl-CoA + NADH + H(+) [RHEA:76615]
  2-methyl-3-oxopropanoate + NAD(+) + CoA + H2O => propanoyl-CoA + hydrogencarbonate + NADH + H(+) [RHEA:20804]
  Function: Catalyzes the oxidation of malonate semialdehyde (MSA) and methylmalonate semialdehyde (MMSA) into acetyl-CoA and propanoyl-CoA, respectively. Is involved in a myo-inositol catabolic pathway. Bicarbonate, and not CO2, is the end-product of the enzymatic reaction.
  Evidence for the pathway: by sequence model
Step 7 of 7: Malonate-semialdehyde dehydrogenase 2, gene iolA2 (BALH_2259), UniProt A0REB5, EC 1.2.1.27
  3-oxopropanoate + NAD(+) + CoA + H2O => hydrogencarbonate + acetyl-CoA + NADH + H(+) [RHEA:76615]
  2-methyl-3-oxopropanoate + NAD(+) + CoA + H2O => propanoyl-CoA + hydrogencarbonate + NADH + H(+) [RHEA:20804]
  Function: Catalyzes the oxidation of malonate semialdehyde (MSA) and methylmalonate semialdehyde (MMSA) into acetyl-CoA and propanoyl-CoA, respectively. Is involved in a myo-inositol catabolic pathway. Bicarbonate, and not CO2, is the end-product of the enzymatic reaction.
  Evidence for the pathway: by sequence model
